L-arginine biosynthesis in Ehrlichia ruminantium (strain Gardel)

Class: Amino-acid biosynthesis

Sub-pathway: L-arginine from L-ornithine and carbamoyl phosphate
Step 2 of 3: Argininosuccinate synthase, gene argG (ERGA_CDS_03850), UniProt Q5FH27, EC 6.3.4.5
  L-citrulline + L-aspartate + ATP = 2-(N(omega)-L-arginino)succinate + AMP + diphosphate + H(+) [RHEA:10932]
  Location: Cytoplasm
  Evidence for the pathway: by sequence model
Step 3 of 3: Argininosuccinate lyase, gene argH (ERGA_CDS_01770), UniProt Q5FH83, EC 4.3.2.1
  2-(N(omega)-L-arginino)succinate = fumarate + L-arginine [RHEA:24020]
  Location: Cytoplasm
  Evidence for the pathway: by sequence model

Sub-pathway: N(2)-acetyl-L-ornithine from L-glutamate
Step 2 of 4: Acetylglutamate kinase, gene argB (ERGA_CDS_04600), UniProt Q5FGU6, EC 2.7.2.8
  N-acetyl-L-glutamate + ATP = N-acetyl-L-glutamyl 5-phosphate + ADP [RHEA:14629]
  Location: Cytoplasm
  Evidence for the pathway: by sequence model
Step 3 of 4: N-acetyl-gamma-glutamyl-phosphate reductase, gene argC (ERGA_CDS_08180), UniProt Q5FGD5, EC 1.2.1.38
  N-acetyl-L-glutamate 5-semialdehyde + phosphate + NADP(+) = N-acetyl-L-glutamyl 5-phosphate + NADPH + H(+) [RHEA:21588]
  Location: Cytoplasm
  Function: Catalyzes the NADPH-dependent reduction of N-acetyl-5-glutamyl phosphate to yield N-acetyl-L-glutamate 5-semialdehyde.
  Evidence for the pathway: by sequence model
